Organism: Homo sapiens

Regulation collected from pathway and interaction resources:
- C1RL (Complement C1r subcomponent-like protein) activates [this gene product] [HPRD, SIGNOR; PMID 15385675]
- Signalling regulators without a cited paper, each activates [this gene product]: IL6 [Wang]
- Signalling regulators without a cited paper, each inhibits [this gene product]: IL6ST [Wang]
- CEBPB (CCAAT/enhancer-binding protein beta) induces transcription of [this gene product] [ExTRI, RegNetwork, TFactS, TRED, TRRUST, DoRothEA confidence A; PMID 10445852, 11027530, 11316061, 11331273, 14661730, 16172914, 20155810, 21917825]
- STAT3 (Signal transducer and activator of transcription 3) induces transcription of [this gene product] [ExTRI, NTNU.Curated, TFactS, TRRUST, DoRothEA confidence D; PMID 10445852, 11331273, 12153141, 17645497, 20155810, 21224490, 9169415]
- CEBPA (CCAAT/enhancer-binding protein alpha) induces transcription of [this gene product] [DoRothEA-A, ExTRI, HTRI, HTRIdb, NTNU.Curated, PAZAR, RegNetwork, TFactS, TRED, DoRothEA confidence A; PMID 12074569, 14661730, 16172914]
- NR3C1 (Glucocorticoid receptor) induces transcription of [this gene product] [ExTRI, GEREDB, NTNU.Curated; PMID 20155810, 9169415]
- NR1I2 (Nuclear receptor subfamily 1 group I member 2) induces transcription of [this gene product] [TRRUST, DoRothEA confidence D; PMID 19723538]
- PPARG (Peroxisome proliferator-activated receptor gamma) induces transcription of [this gene product] [ExTRI, NTNU.Curated; PMID 19952271]
- SMAD4 (SMAD family member 4) induces transcription of [this gene product] [TRRUST, DoRothEA confidence D; PMID 11331273]
- Small molecules without a cited paper, each acts on [this gene product]: 2733335 [CancerDrugsDB]
- Cleavage at Arg161 by C1RL [SIGNOR; PMID 15385675]
- Binding partners, no direction known: APOE [IntAct, Lit-BM-17, SPIKE; PMID 19758344]

Intercellular roles and location: extracellular, intracellular, ligand, secreted

Target: HP
Identifier: P00738
Protein name: Haptoglobin